Complex: Ndc80 complex
Organism: Schizosaccharomyces pombe 972h-
Complex Portal accession: CPX-549
Also called: Tid3 complex; Nuf2-Ndc80 complex

Crucial for the stable kinetochore-microtubule attachments that are needed to sustain the centromere tensions involved in achieving proper chromosome alignment in eukaryotic cells, with a role in chromosome alignment and microtubule-dependent control of MAD1-MAD2 (CPX-961) and dynein complexes at kinetochores. Loss-of-function mutation of any of 4 subunits in yeast causes disrupted kinetochore-microtubule binding and inactivation of the spindle checkpoint, leading to high rate of chromosome loss. Ndc80 complex is rod-like with a globular head at each end. Ndc80 and Nuf2 form one head and part of rod and Spc24 and Spc25 form rest of rod and other head.

Properties: MW=175 kDa (estimated for recombinant Ndc80 complex).

Gene Ontology: meiotic centromere clustering (GO:1990571); chromosome segregation (GO:0007059); attachment of spindle microtubules to kinetochore (GO:0008608); Ndc80 complex (GO:0031262)

Components:
1. nuf2 (Kinetochore protein nuf2, UniProt Q10173)
2. ndc80 (Kinetochore protein ndc80, UniProt Q10198)
3. spc25 (Kinetochore protein spc25, UniProt Q10430)
4. spc24 (Kinetochore protein spc24, UniProt Q9UST6)

Evidence: biological system reconstruction evidence based on inference from background scientific knowledge used in manual assertion (ECO:0005547)
References: PMID 15661517, PMID 15509863, PMID 12925767, PMID 15728720